MNXR168483: reaction in the MetaNetX namespace

Reaction: 2-(9Z-octadecenoyl)-glycerol (MNXM12267) + 1,2-di-(9Z-octadecenoyl)-sn-glycero-3-phosphocholine (MNXM1364449) = 1,2-di-(9Z-octadecenoyl)-glycerol (MNXM5401) + 1-(9Z-octadecenoyl)-sn-glycero-3-phosphocholine (MNXM728252)
Mass and charge balanced.
Compounds:
- 2-(9Z-octadecenoyl)-glycerol (MNXM12267; chebi:73990), C21H40O4, charge 0, SMILES CCCCCCCC/C=C\CCCCCCCC(=O)OC(CO)CO
- 1,2-di-(9Z-octadecenoyl)-sn-glycero-3-phosphocholine (MNXM1364449; chebi:74669), C44H84NO8P, charge 0, SMILES CCCCCCCC/C=C\CCCCCCCC(=O)OC[C@H](COP(=O)([O-])OCC[N+](C)(C)C)OC(=O)CCCCCCC/C=C\CCCCCCCC
- 1,2-di-(9Z-octadecenoyl)-glycerol (MNXM5401; chebi:52323), C39H72O5, charge 0, SMILES CCCCCCCC/C=C\CCCCCCCC(=O)OCC(CO)OC(=O)CCCCCCC/C=C\CCCCCCCC
- 1-(9Z-octadecenoyl)-sn-glycero-3-phosphocholine (MNXM728252; chebi:28610), C26H52NO7P, charge 0, SMILES CCCCCCCC/C=C\CCCCCCCC(=O)OC[C@@H](O)COP(=O)([O-])OCC[N+](C)(C)C

The same reaction in each source database:
- Rhea 44244: 2-(9Z-octadecenoyl)-glycerol + 1,2-di-(9Z-octadecenoyl)-sn-glycero-3-phosphocholine = 1,2-di-(9Z-octadecenoyl)-glycerol + 1-(9Z-octadecenoyl)-sn-glycero-3-phosphocholine
